Organism: Neogale vison (American mink) (Mustela vison)

Member: Prostaglandin G/H synthase 2, gene PTGS2, UniProt O62725, EC 1.14.99.1
  (5Z,8Z,11Z,14Z)-eicosatetraenoate + AH2 + 2 O2 => prostaglandin H2 + A + H2O [RHEA:23728]
  (5Z,8Z,11Z,14Z)-eicosatetraenoate + 2 O2 => prostaglandin G2 [RHEA:42596]
  prostaglandin G2 + AH2 => prostaglandin H2 + A + H2O [RHEA:42600]
  (5Z,8Z,11Z,14Z,17Z)-eicosapentaenoate + 2 O2 => prostaglandin G3 [RHEA:50444]
  prostaglandin G3 + AH2 => prostaglandin H3 + A + H2O [RHEA:50448]
  (8Z,11Z,14Z)-eicosatrienoate + 2 O2 => prostaglandin G1 [RHEA:50424]
  prostaglandin G1 + AH2 => prostaglandin H1 + A + H2O [RHEA:50432]
  2-(5Z,8Z,11Z,14Z)-eicosatetraenoyl-sn-glycero-3-phosphoethanolamine + 2 O2 => 2-(prostaglandin G2)-sn-glycero-3-phosphoethanolamine [RHEA:54204]
  2-(prostaglandin G2)-sn-glycero-3-phosphoethanolamine + AH2 => 2-(prostaglandin H2)-sn-glycero-3-phosphoethanolamine + A + H2O [RHEA:54208]
  2-(5Z,8Z,11Z,14Z)-eicosatetraenoyl-sn-glycero-3-phosphocholine + 2 O2 => 2-(prostaglandin G2)-sn-glycero-3-phosphocholine [RHEA:54212]
  2-(prostaglandin G2)-sn-glycero-3-phosphocholine + AH2 => 2-(prostaglandin H2)-sn-glycero-3-phosphocholine + A + H2O [RHEA:54216]
  (15S)-hydroperoxy-(5Z,8Z,11Z,13E)-eicosatetraenoate + AH2 => (15S)-hydroxy-(5Z,8Z,11Z,13E)-eicosatetraenoate + A + H2O [RHEA:48856]
  2-(5Z,8Z,11Z,14Z)-eicosatetraenoyl-sn-glycero-3-phosphocholine + AH2 + O2 => 2-[(15S)-hydroxy-(5Z,8Z,11Z,13E)-eicosatetraenoyl]-sn-glycero-3-phosphocholine + A + H2O [RHEA:53684]
  2-(5Z,8Z,11Z,14Z)-eicosatetraenoyl-sn-glycero-3-phosphocholine + AH2 + O2 => 2-[(15R)-hydroxy-(5Z,8Z,11Z,13E)-eicosatetraenoyl]-sn-glycero-3-phosphocholine + A + H2O [RHEA:53680]
  2-(5Z,8Z,11Z,14Z)-eicosatetraenoyl-sn-glycero-3-phosphocholine + AH2 + O2 => 2-[(11R)-hydroxy-(5Z,8Z,12E,14Z)-eicosatetraenoyl]-sn-glycero-3-phosphocholine + A + H2O [RHEA:53676]
  (9Z,12Z)-octadecadienoate + AH2 + O2 => 9-hydroxy-(10E,12Z)-octadecadienoate + A + H2O [RHEA:50864]
  (9Z,12Z)-octadecadienoate + AH2 + O2 => 13-hydroxy-(9Z,11E)-octadecadienoate + A + H2O [RHEA:50860]
  (5Z,8Z,11Z,14Z)-eicosatetraenoate + AH2 + O2 => (15R)-hydroxy-(5Z,8Z,11Z,13E)-eicosatetraenoate + A + H2O [RHEA:50856]
  (5Z,8Z,11Z,14Z)-eicosatetraenoate + AH2 + O2 => (11R)-hydroxy-(5Z,8Z,12E,14Z)-eicosatetraenoate + A + H2O [RHEA:50852]
  (5Z,8Z,11Z,14Z,17Z)-eicosapentaenoate + AH2 + O2 => (11R)-hydroxy-(5Z,8Z,12E,14Z,17Z)-eicosapentaenoate + A + H2O [RHEA:50848]
  (5Z,8Z,11Z,14Z,17Z)-eicosapentaenoate + AH2 + O2 => (18S)-hydroxy-(5Z,8Z,11Z,14Z,16E)-eicosapentaenoate + A + H2O [RHEA:50200]
  (5Z,8Z,11Z,14Z,17Z)-eicosapentaenoate + AH2 + O2 => (18R)-hydroxy-(5Z,8Z,11Z,14Z,16E)-eicosapentaenoate + A + H2O [RHEA:48836]
  (5Z,8Z,11Z,14Z,17Z)-eicosapentaenoate + AH2 + O2 => (15R)-hydroxy-(5Z,8Z,11Z,13E,17Z)-eicosapentaenoate + A + H2O [RHEA:48840]
  (5Z,8Z,11Z,14Z,17Z)-eicosapentaenoate + AH2 + O2 => (15S)-hydroxy-(5Z,8Z,11Z,13E,17Z)-eicosapentaenoate + A + H2O [RHEA:50196]
  (7Z,10Z,13Z,16Z,19Z)-docosapentaenoate + AH2 + O2 => 13R-hydroxy-(7Z,10Z,14E,16Z,19Z)-docosapentaenoate + A + H2O [RHEA:48852]
  (4Z,7Z,10Z,13Z,16Z,19Z)-docosahexaenoate + AH2 + O2 => 13-hydroxy-(4Z,7Z,10Z,14E,16Z,19Z)-docosahexaenoate + A + H2O [RHEA:48820]
  (5S)-hydroxy-(6E,8Z,11Z,14Z)-eicosatetraenoate + AH2 + O2 => (5S,15R)-dihydroxy-(6E,8Z,11Z,13E)-eicosatetraenoate + A + H2O [RHEA:48812]
  (4Z,7Z,10Z,13Z,16Z,19Z)-docosahexaenoate + AH2 + O2 => 17R-hydroxy-(4Z,7Z,10Z,13Z,15E,19Z)-docosahexaenoate + A + H2O [RHEA:48816]
  (5S)-hydroxy-(6E,8Z,11Z,14Z)-eicosatetraenoate + AH2 + O2 => (5S,15S)-dihydroxy-(6E,8Z,11Z,13E)-eicosatetraenoate + A + H2O [RHEA:48808]
  (5S)-hydroxy-(6E,8Z,11Z,14Z)-eicosatetraenoate + AH2 + O2 => (5S,11R)-dihydroxy-(6E,8Z,12E,14Z)-eicosatetraenoate + A + H2O [RHEA:48804]
  2-(5Z,8Z,11Z,14Z-eicosatetraenoyl)-glycerol + 2 O2 => 2-glyceryl-prostaglandin G2 [RHEA:45288]
  2-glyceryl-prostaglandin G2 + AH2 => 2-glyceryl-prostaglandin H2 + A + H2O [RHEA:45292]
  (5Z,8Z,11Z,14Z)-eicosatetraenoate + O2 => (15R)-hydroperoxy-(5Z,8Z,11Z,13E)-eicosatetraenoate [RHEA:42284]
  (5Z,8Z,11Z,14Z)-eicosatetraenoate + O2 => 11R-hydroperoxy-(5Z,8Z,12E,14Z)-eicosatetraenoate [RHEA:42280]
  (9Z,12Z)-octadecadienoate + AH2 + O2 => (9R)-hydroxy-(10E,12Z)-octadecadienoate + A + H2O [RHEA:75447]
  (9Z,12Z)-octadecadienoate + AH2 + O2 => (9S)-hydroxy-(10E,12Z)-octadecadienoate + A + H2O [RHEA:75459]
  (9Z,12Z)-octadecadienoate + AH2 + O2 => (13S)-hydroxy-(9Z,11E)-octadecadienoate + A + H2O [RHEA:75451]
  (9Z,12Z)-octadecadienoate + AH2 + O2 => (13R)-hydroxy-(9Z,11E)-octadecadienoate + A + H2O [RHEA:75455]
  Cofactors: heme b
  Location: Microsome membrane; Peripheral membrane protein. Endoplasmic reticulum membrane; Peripheral membrane protein. Nucleus inner membrane; Peripheral membrane protein. Nucleus outer membrane; Peripheral membrane protein
  Evidence for the pathway: by similarity

Pathway: prostaglandin biosynthesis (lipid metabolism) in Neogale vison (American mink) (Mustela vison).
